Reaction: H+ + NADPH + O2 + 5alpha-Cholest-7-en-3beta-ol <-> 2 H2O + NADP+ + Cholesta-5,7-dien-3beta-ol (SABIO-RK)